colanic acid building blocks biosynthesis (MetaCyc pathway)

19 reactions in ModelSEED biochemistry, ordered through shared intermediates.

1. H2O + 2 NAD + UDP-glucose <=> 2 NADH + 3 H+ + UDPglucuronate
  UDP-glucose:NAD+ 6-oxidoreductase, rxn00211; EC 1.1.1.22; dG'0 -2.5 +/- 0.7 kcal/mol (eQuilibrator)
2. H2O + 2 NAD + UDP-GLUCOSE <=> 2 NADH + 3 H+ + UDPglucuronate
  UDPG dehydrogenase, rxn27418; EC 1.1.1.22; dG'0 -3.2 +/- 0.7 kcal/mol (eQuilibrator)
3. UTP + H+ + Glucose-1-phosphate <=> PPi + UDP-glucose
  UTP:alpha-D-glucose-1-phosphate uridylyltransferase, rxn00213; EC 2.7.7.9; dG'0 0.7 +/- 0.4 kcal/mol (openTECR)
4. UDP-glucose <=> UDP-galactose
  UDP-glucose 4-epimerase, rxn00214; EC 5.1.3.2; dG'0 -0.7 +/- 0.0 kcal/mol (openTECR)
5. UDP-GLUCOSE <=> UDP-galactose
  UDP-glucose epimerase, rxn27412; EC 5.1.3.2; dG'0 -0.7 +/- 0.0 kcal/mol (openTECR)
6. Glucose-1-phosphate <=> D-glucose-6-phosphate
  alpha-D-Glucose 1-phosphate 1,6-phosphomutase, rxn00704; EC 5.4.2.2, 5.4.2.5; dG'0 -1.7 +/- 0.6 kcal/mol (openTECR)
7. D-glucose-6-phosphate <=> beta-D-Fructose 6-phosphate
  Glucose 6 Phosphate Isomerase, rxn33838; EC 5.3.1.9; dG'0 0.7 +/- 0.3 kcal/mol (openTECR)
8. D-mannose-6-phosphate <=> beta-D-Fructose 6-phosphate
  D-mannose-6-phosphate aldose-ketose-isomerase, rxn15270; EC 5.3.1.8; dG'0 0.7 +/- 0.3 kcal/mol (openTECR)
9. beta-D-Glucose 6-phosphate <=> beta-D-Fructose 6-phosphate
  glucose-6-phosphate isomerase, rxn20522; EC 5.3.1.9; dG'0 0.7 +/- 0.3 kcal/mol (openTECR)
10. D-mannose-6-phosphate <=> D-Mannose1-phosphate
  D-mannose 6-phosphate 1,6-phosphomutase, rxn01329; EC 5.4.2.8; dG'0 1.3 +/- 0.9 kcal/mol (openTECR)
11. GTP + H+ + D-Mannose1-phosphate <=> PPi + GDP-mannose
  GTP:alpha-D-mannose-1-phosphate guanylyltransferase, rxn00641; EC 2.7.7.13; dG'0 -0.6 +/- 0.0 kcal/mol (openTECR)
12. GDP-mannose => H2O + GDP-4-dehydro-D-rhamnose
  GDP-mannose 4,6-hydro-lyase (GDP-4-dehydro-6-deoxy-D-mannose-forming), rxn00642; EC 4.2.1.47
13. GDP-4-dehydro-D-rhamnose <=> GDP-4-keto-6-L-deoxygalactose
  R07059, rxn04865; EC 1.1.1.271, 5.-.-.-; dG'0 0.0 +/- 0.0 kcal/mol (eQuilibrator)
14. NADPH + H+ + GDP-4-keto-6-L-deoxygalactose <=> NADP + GUANOSINE_DIPHOSPHATE_FUCOSE
  FCLREDUCT-RXN.c, rxn19696; EC 1.-.-.-
15. beta-D-Glucose 6-phosphate <=> D-fructose-6-phosphate
  beta-D-Glucose 6-phosphate ketol-isomerase, rxn02380; EC 5.3.1.9; dG'0 0.7 +/- 0.3 kcal/mol (openTECR)
16. UTP + H+ + Glucose-1-phosphate <=> PPi + UDP-GLUCOSE
  UDPG pyrophosphorylase, rxn19777; EC 2.7.7.9; dG'0 0.7 +/- 0.4 kcal/mol (openTECR)
17. Glucose-1-phosphate <=> alpha-D-Glucose 6-phosphate
  phosphoglucose mutase, rxn20583; EC 5.4.2.2; dG'0 -1.7 +/- 0.6 kcal/mol (openTECR)
18. NADP + GDP-beta-L-fucose <=> NADPH + H+ + GDP-4-keto-6-L-deoxygalactose
  unnamed reaction, rxn42866
19. UDP-glucose <=> UDP-D-galactopyranose
  unnamed reaction, rxn45945; EC 5.1.3.2; dG'0 -0.7 +/- 0.0 kcal/mol (openTECR)

Classes: Sugar Nucleotide Biosynthesis; Sugar Biosynthesis; Carbohydrate Biosynthesis

Contains: D-mannose degradation; D-sorbitol biosynthesis I; GDP-L-fucose biosynthesis I (from GDP-D-mannose); GDP-mannose biosynthesis; mannitol biosynthesis; UDP-α-D-galactose biosynthesis; UDP-α-D-glucose biosynthesis I; UDP-α-D-glucuronate biosynthesis (from UDP-glucose)